SynGO synapse annotation of Stk38l
GO-CAM causal activity model. Organism: Rattus norvegicus.
Rationale: Fig.3: "NDR1/2's role on dendritic spine and excitatory postsynaptic development" - "Expression of dominant negative NDR1 (NDR1-KD or NDR1-AA) caused a robust increase of filopodia and atypical protrusion density together with a reduction in mushroom spine density (Figure 3A-C), indicating that NDR1 function is necessary for mushroom spine formation. In contrast, NDR1-CA drastically reduced the total dendritic protrusion density, as a result of significant reduction in mushroom spines, filopodia and stubby spines (Figure 3A-C). " - "Similar to the dominant negative effects of NDR1 mutants, NDR1siRNA + NDR2siRNA also resulted in increased filopodia and atypical protrusions and decreased mushroom spine densities, which was rescued by co-expression of siRNA resistant NDR1 (NDR1*) (Figure 3A & D)" Fig.4: "In vivo analysis of NDR1 mutants and siRNA by in utero electroporation" - " We found that NDR1-KD and NDR1siRNA + NDR2siRNA decreased dendritic spine head diameter (Figure 4G), suggesting that NDR1/2 is required for dendritic spine development in vivo". Experimental description: - "Hippocampal neurons were cultured from E19 Long-Evans rats (.." - "Timed pregnant C57Bl/6 mice were used for in utero electroporation as" - "NDR1 mouse (BC009658), NDR2 human (BC062170), AAK1 mouse (BC141176) and Rabin8 rat (Rab3IP) (BC127500) cDNAs (Open Biosystems) were cloned" The annotated gene NDR2 is also known as Stk38l, a cross-reference between "NDR2 human (BC062170)" mentioned in supplemental materials can be found in the uniprot database at accession Q7TSE6 (mouse record though, but sequence checks out). Here annotated is the rat ortholog thereof
Gene products: Stk38l

Annotated activities:
1. activity of Stk38l [PMID 22445341]
   part of: postsynapse organization (occurs in glutamatergic synapse (part of hippocampal formation)) [PMID 22445341]